Organism: Homo sapiens

Regulation collected from pathway and interaction resources:
1. AKT1 (RAC-alpha serine/threonine-protein kinase) activates [this gene product] [PhosphoSite, SIGNOR, iPTMnet; PMID 23095642, 26318036]
2. MAPK1 (Mitogen-activated protein kinase 1) acts on [this gene product] [PhosphoSite, REACH, iPTMnet; PMID 26267535]
3. STK40 (Serine/threonine-protein kinase 40) acts on [this gene product] [HPRD, PhosphoPoint, SPIKE; PMID 16169070]
4. TRIB3 (Tribbles homolog 3) activates [this gene product] [HPRD, PhosphoPoint, SPIKE, Wang; PMID 16169070]
5. Signalling regulators without a cited paper, each activates [this gene product]: CDK6, CSNK2A2, FGFR4, HIPK1, MAPK15, PRKAA2, PRP4K, PTK2, SRPK2, STK4 [Wang]
6. hsa-let-7c-5p targets the mRNA of [this gene product] [miRTarBase; PMID 21530537]
7. hsa-let-7e* targets the mRNA of [this gene product] [miRTarBase; PMID 21530537]
8. hsa-let-7f-5p targets the mRNA of [this gene product] [miRTarBase; PMID 21530537]
9. hsa-let-7i targets the mRNA of [this gene product] [miRTarBase; PMID 21530537]
10. Phosphorylation at Ser60 by AKT1 [PhosphoSite, SIGNOR; PMID 23095642]
11. Phosphorylation at Ser148 by MAPK1 [PhosphoSite, REACH; PMID 26267535]
12. Binding partners, no direction known: BTBD2 [HINT, HPRD, IntAct, Lit-BM-17, SPIKE; PMID 19615732, 33961781, 16169070, 21145461, 26186194]; C1orf174 [HPRD, SPIKE; PMID 16169070, 17145710]; CDH10 [HPRD, SPIKE; PMID 16169070]; CDKN2C [HPRD, SPIKE; PMID 16169070]; CHRNB1 [HPRD, SPIKE; PMID 16169070]; COPS2 [HINT, HPRD, Lit-BM-17; PMID 10903862, 19615732, 25043011, 27029275, 31444342, 32034103, 33961781, 38332366, 11285227, 11337588, 16045761, 21145461, 26186194]; COPS3 [HINT, HPRD, InnateDB, IntAct; PMID 19615732, 20399188, 24421388, 25043011, 27029275, 31444342, 32034103, 33961781, 38332366, 11285227, 11337588, 9535219]; COPS4 [HINT, HPRD, HuRI, IntAct; PMID 19141280, 19615732, 23086934, 25043011, 27029275, 31444342, 32034103, 33961781, 38332366, 11285227, 11337588, 14647295, 9707402, 32296183]; COPS5 [HINT, HPRD, InnateDB, IntAct, Lit-BM-17, SPIKE; PMID 11285227, 11337588, 12220626, 19141280, 19615732, 20399188, 21625211, 25043011, 25144743, 27029275, 31444342, 32034103, 33961781, 38332366, 21145461, 18850735, 26186194, 16713569]; [this gene product] [BioGRID, HINT, HPRD, Lit-BM-17; PMID 25242525, 12615944, 32034103, 21145461]; COPS7A [HINT, Lit-BM-17; PMID 10903862, 19141280, 19615732, 23086934, 25043011, 26496610, 27029275, 33961781, 17403899, 21145461, 26186194, 27833851]; COPS8 [HINT, HPRD; PMID 19615732, 25043011, 27029275, 31444342, 32034103, 33961781, 38332366, 11285227, 11337588]; COX17 [HPRD, SPIKE; PMID 16169070]; COX5A [HPRD, SPIKE; PMID 16169070]; CRELD1 [HPRD, SPIKE; PMID 16169070]; CRIPTO [HPRD, SPIKE; PMID 16169070]; CUL1 [HINT, HPRD, InnateDB; PMID 11337588, 19141280, 19615732, 21145461]; CUL2 [HINT, InnateDB; PMID 19615732, 31444342, 33961781, 21145461]; CUL3 [HINT, InnateDB; PMID 19615732, 33961781, 37207277, 21145461]; CUL4A [HINT, InnateDB; PMID 19615732, 30945288, 33961781, 21145461]; CUL4B [HINT, InnateDB; PMID 19615732, 26496610, 33961781, 21145461]; CUL5 [HINT, HPRD, InnateDB; PMID 11337588, 19615732, 33961781, 21145461]; DDA1 [HINT, SPIKE; PMID 19615732, 33961781]; DIS3L2 [HPRD, SPIKE; PMID 16169070]; DLEU1 [HPRD, SPIKE; PMID 16169070]; EDN1 [HPRD, SPIKE; PMID 16169070, 16713569]; EIF3E [HPRD, Lit-BM-17; PMID 12220626]; EMD [HPRD, SPIKE; PMID 16169070]; EP300 [HPRD, SPIKE; PMID 16169070]; ERH [HPRD, SPIKE; PMID 16169070]
13. Binding partners, no direction known: FAU [HPRD, SPIKE; PMID 16169070]; GPS1 [HINT, HPRD; PMID 19141280, 19615732, 20399188, 24421388, 25043011, 27029275, 31444342, 32034103, 33961781, 38332366, 11285227, 11337588]; HMOX2 [HPRD, SPIKE; PMID 16169070]; LAMA4 [HPRD, SPIKE; PMID 16169070]; LPL [HPRD, SPIKE; PMID 16169070]; MAP7D1 [HPRD, SPIKE; PMID 16169070, 17145710]; MIF [HPRD, SPIKE; PMID 15757663]; MNAT1 [HPRD, SPIKE; PMID 16169070]; MYCBP [HPRD, SPIKE; PMID 16169070]; NEDD8 [HINT, InnateDB; PMID 19615732, 25144743, 31444342, 34642328, 21145461]; NR3C1 [HPRD, InnateDB; PMID 12237292]; ORAI2 [HPRD, SPIKE; PMID 16169070, 17145710]; PAEP [HPRD, SPIKE; PMID 16169070]; PAFAH1B3 [HPRD, SPIKE; PMID 16169070]; PBX2 [HPRD, SPIKE; PMID 14667819, 16189514]; PDZK1IP1 [HPRD, SPIKE; PMID 16169070]; PFKL [HPRD, SPIKE; PMID 16169070, 16713569]; PHYHIP [HPRD, SPIKE; PMID 16169070]; PMF1 [HPRD, SPIKE; PMID 16169070]; PRKRA [HPRD, SPIKE; PMID 16169070]; PSAP [HPRD, SPIKE; PMID 16169070, 16713569]; PSMD11 [HPRD, SPIKE; PMID 16169070]; PTEN [HPRD, SPIKE; PMID 16169070]; QTRT1 [HPRD, SPIKE; PMID 16169070]; RAB27A [HPRD, SPIKE; PMID 16169070]; RFC5 [HPRD, SPIKE; PMID 16169070]; ROGDI [HPRD, SPIKE; PMID 16169070, 17145710]; RPA2 [HPRD, SPIKE; PMID 16169070]; RPL15 [HPRD, Lit-BM-17, SPIKE; PMID 16169070, 21145461]; S100A10 [HPRD, SPIKE; PMID 16169070]
14. Binding partners, no direction known: SAT1 [HPRD, SPIKE; PMID 16169070]; SERPINA5 [HPRD, SPIKE; PMID 16169070]; SERPINB9 [HPRD, SPIKE; PMID 16169070]; SLC2A1 [HPRD, SPIKE; PMID 16169070]; SMN1 [HPRD, Lit-BM-17, SPIKE; PMID 16169070, 21900206]; SNRPG [HPRD, SPIKE; PMID 16169070]; STX5 [HPRD, SPIKE; PMID 16169070]; SULT1E1 [HPRD, SPIKE; PMID 16169070]; TK1 [HPRD, Lit-BM-17, SPIKE; PMID 16169070, 21900206]; TRDMT1 [HPRD, SPIKE; PMID 16169070]; VIM [HPRD, SPIKE; PMID 15383276, 16713569]; WIPI2 [HPRD, SPIKE; PMID 16169070]; ZEB2 [HPRD, SPIKE; PMID 16169070]; ZNF24 [HPRD, SPIKE; PMID 16169070]

Intercellular roles and location: intracellular, transmembrane, transmembrane predicted

Target: COPS6
Identifier: Q7L5N1
Protein name: COP9 signalosome complex subunit 6